TGF-beta_super_family_signaling_pathway(canonical) ( TGF-beta_super_family_signaling_pathway(canonical) )
Source: INOH, through Pathway Commons. Organism: Homo sapiens.
The pairs below are inferred automatically from reactions and complexes. Any citations are for those, not for the pair itself. Where INOH names a whole class, such as kinases, every member is listed, tested or not.

Binary relations derived from the pathway's reactions:
Each of ACVR2A, ACVR2B changes the state of ACVR1B [PMID 8622651, 8721982, 9459292, 11117535, 11389842, 11752591 and 2 more]; BMPR1A, BMPR1B [PMID 7644468, 7791754, 11752591, 18021936].
BMPR1A changes the state of SMAD1 [PMID 8653785, 9136927, 10232991, 10504300, 11100470, 11752631 and 6 more]; SMAD5 [PMID 8653785, 9136927, 9442019, 10504300, 11100470, 11752631 and 6 more]; SMAD9 [PMID 8653785, 9136927, 10814522, 11100470, 11752631, 15871923 and 5 more].
BMPR1B changes the state of SMAD1 [PMID 8653785, 9136927, 9335504, 10232991, 10504300, 11100470 and 28 more]; SMAD5 [PMID 8653785, 9136927, 9442019, 10504300, 11100470, 11752631 and 6 more]; SMAD9 [PMID 8653785, 9136927, 10814522, 11100470, 11752631, 15871923 and 5 more].
BMPR2 changes the state of BMPR1A, BMPR1B [PMID 7644468, 7791754, 11752591, 14687659, 16762360, 18021936].
TGFBR1 changes the state of SMAD2 [PMID 8980228, 9136927, 9335507, 9346908, 9346966, 9865696 and 49 more]; SMAD3 [PMID 9335507, 9865696, 10757800, 11100470, 11387212, 11438668 and 8 more].
TGFBR2 changes the state of TGFBR1 [PMID 7774578, 7878020, 8047140, 8947046, 9722540, 11752591 and 7 more].
ACVR1 controls phosphorylation of SMAD1, SMAD5, SMAD9 [PMID 9748228, 9920917, 10716993, 11376112, 11376113, 11752631 and 9 more]; SMAD2, SMAD3 [PMID 11752631, 16123801, 18021936].
ACVR1B controls phosphorylation of SMAD1, SMAD5, SMAD9 [PMID 11752631, 16123801, 18021936]; SMAD2, SMAD3 [PMID 11024047, 11752631, 12063393, 14978253, 15087470, 16123801 and 5 more].
Each of ACVR2A, ACVR2B, AMHR2 controls phosphorylation of ACVR1, ACVR1B, ACVRL1, BMPR1A, BMPR1B, TGFBR1 [PMID 11752591, 18021936].
ACVRL1 controls phosphorylation of SMAD1, SMAD5, SMAD9 [PMID 9748228, 9920917, 10716993, 11376112, 11376113, 11752631 and 11 more]; SMAD2, SMAD3 [PMID 11752631, 16123801, 18021936].
BMPR1A controls phosphorylation of SMAD1 [PMID 10232991, 10504300, 11752631, 14687659, 15871923, 16123801 and 3 more]; SMAD2, SMAD3 [PMID 11752631, 15871923, 16123801, 16762360, 18021936]; SMAD5 [PMID 9442019, 10504300, 11752631, 15871923, 15975920, 16123801 and 3 more]; SMAD9 [PMID 10814522, 11752631, 15871923, 15975920, 16123801, 16762360 and 2 more].
BMPR1B controls phosphorylation of SMAD1 [PMID 9136927, 9335504, 10232991, 10504300, 11752631, 14687659 and 26 more]; SMAD2 [PMID 8980228, 9136927, 9346908, 9346966, 11043574, 11752631 and 41 more]; SMAD3 [PMID 11752631, 15871923, 16123801, 16762360, 18021936]; SMAD5 [PMID 9442019, 10504300, 11752631, 15871923, 15975920, 16123801 and 3 more]; SMAD9 [PMID 10814522, 11752631, 15871923, 15975920, 16123801, 16762360 and 2 more].
BMPR2 controls phosphorylation of ACVR1, ACVR1B, ACVRL1, TGFBR1 [PMID 11752591, 18021936]; BMPR1A, BMPR1B [PMID 11752591, 14687659, 16762360, 18021936].
TGFBR1 controls phosphorylation of SMAD1, SMAD5, SMAD9 [PMID 9748228, 9920917, 10716993, 11376112, 11376113, 11752631 and 9 more]; SMAD2 [PMID 8980228, 9136927, 9335507, 9346908, 9346966, 9865696 and 48 more]; SMAD3 [PMID 9335507, 9865696, 10757800, 11387212, 11438668, 11739411 and 7 more].
TGFBR2 controls phosphorylation of ACVR1, ACVR1B, ACVRL1, BMPR1A, BMPR1B [PMID 11752591, 18021936]; TGFBR1 [PMID 7774578, 7878020, 8047140, 9722540, 11752591, 11994497 and 4 more].
Found in complexes with one another: ACVR1, ACVR1B, ACVR2A, ACVR2B, ACVRL1, AMHR2, BMP10, BMP15, BMP2, BMP3, BMP4, BMP5, BMP6, BMP7, BMP8B, BMPR1A, BMPR1B, BMPR2, GDF10, GDF11, GDF2, GDF3, GDF5, GDF6, GDF7, GDF9, INHA, INHBA, INHBB, INHBC, INHBE, MSTN, NODAL, TGFB1, TGFB2, TGFB3, TGFBR1, TGFBR2 [PMID 1333888, 7521335, 8051105, 8679613, 8774881, 8819159 and 20 more].
Found in complexes with one another: ACVR1, ACVR1B, ACVR2A, ACVR2B, ACVRL1, AMHR2, BMPR1A, BMPR1B, BMPR2, SMAD1, TGFBR1, TGFBR2 [PMID 14687659].
Found in complexes with one another: ACVR1, ACVR1B, ACVR2A, ACVR2B, ACVRL1, AMHR2, BMPR1A, BMPR1B, BMPR2, SMAD2, TGFBR1, TGFBR2.
Found in complexes with one another: ACVR1, ACVR1B, ACVR2A, ACVR2B, ACVRL1, AMHR2, BMPR1A, BMPR1B, BMPR2, SMAD3, TGFBR1, TGFBR2 [PMID 8774881, 11438668].
Found in complexes with one another: ACVR1, ACVR1B, ACVR2A, ACVR2B, ACVRL1, AMHR2, BMPR1A, BMPR1B, BMPR2, SMAD5, TGFBR1, TGFBR2.
Found in complexes with one another: ACVR1, ACVR1B, ACVR2A, ACVR2B, ACVRL1, AMHR2, BMPR1A, BMPR1B, BMPR2, SMAD9, TGFBR1, TGFBR2.
Found in complexes with one another: CREBBP, SMAD1, SMAD4 [PMID 10232991, 10673036, 10775259, 11752591, 14681455, 15871923 and 5 more].
Found in complexes with one another: EP300, SMAD1, SMAD4 [PMID 10205054, 10232991, 10673036, 11752591, 17719560].
Found in complexes with one another: MAML1, SMAD1, SMAD4 [PMID 11752591, 17719560].
Found in complexes with one another: MAML2, SMAD1, SMAD4 [PMID 11752591, 17719560].
Found in complexes with one another: MAML3, SMAD1, SMAD4 [PMID 11752591, 17719560].
Found in complexes with one another: SMAD1, SMAD4, SMARCA4 [PMID 11752591, 16751102, 17719560].
Found in complexes with one another: SMAD1, SMAD4, WT1 [PMID 11752591, 17719560].
Found in complexes with one another: CREBBP, SMAD2, SMAD4 [PMID 9389648, 10199400, 11752591, 14681455, 15871923, 16123801 and 6 more].
Found in complexes with one another: EP300, SMAD2 [PMID 11752591, 17719560].
Found in complexes with one another: MAML1, SMAD2 [PMID 11752591, 17719560].
Found in complexes with one another: MAML2, SMAD2 [PMID 11752591, 17719560].
Found in complexes with one another: MAML3, SMAD2 [PMID 11752591, 17719560].
Found in complexes with one another: SMAD2, SMARCA4 [PMID 11752591, 16751102, 17719560].
Found in complexes with one another: SMAD2, WT1 [PMID 11752591, 17719560].
Found in complexes with one another: CREBBP, SMAD3, SMAD4 [PMID 9732876, 10220381, 10575014, 10942775, 11432852, 11752591 and 12 more].
Found in complexes with one another: EP300, SMAD3 [PMID 11752591, 14691252, 17719560].
Found in complexes with one another: MAML1, SMAD3 [PMID 11752591, 17719560].
Found in complexes with one another: MAML2, SMAD3 [PMID 11752591, 17719560].
Found in complexes with one another: MAML3, SMAD3 [PMID 11752591, 17719560].
Found in complexes with one another: SMAD3, SMARCA4 [PMID 11752591, 16751102, 17719560].
Found in complexes with one another: SMAD3, WT1 [PMID 11752591, 17719560].
Found in complexes with one another: CREBBP, SMAD4, SMAD5 [PMID 11752591, 15871923, 16123801, 17719560].
Found in complexes with one another: EP300, SMAD5 [PMID 11752591, 17719560].
Found in complexes with one another: MAML1, SMAD5 [PMID 11752591, 17719560].
Found in complexes with one another: MAML2, SMAD5 [PMID 11752591, 17719560].
Found in complexes with one another: MAML3, SMAD5 [PMID 11752591, 17719560].
Found in complexes with one another: SMAD5, SMARCA4 [PMID 11752591, 17719560].
Found in complexes with one another: SMAD5, WT1 [PMID 11752591, 17719560].
Found in complexes with one another: CREBBP, SMAD4, SMAD9 [PMID 11752591, 15871923, 16123801, 17719560].
Found in complexes with one another: EP300, SMAD9 [PMID 11752591, 17719560].
Found in complexes with one another: MAML1, SMAD9 [PMID 11752591, 17719560].
Found in complexes with one another: MAML2, SMAD9 [PMID 11752591, 17719560].
Found in complexes with one another: MAML3, SMAD9 [PMID 11752591, 17719560].
Found in complexes with one another: SMAD9, SMARCA4 [PMID 11752591, 17719560].
Found in complexes with one another: SMAD9, WT1 [PMID 11752591, 17719560].

Genes (51): ACVR1, ACVR1B, ACVR2A, ACVR2B, ACVRL1, AMHR2, BMP10, BMP15, BMP2, BMP3, BMP4, BMP5, BMP6, BMP7, BMP8B, BMPR1A, BMPR1B, BMPR2, CREBBP, EP300, GDF10, GDF11, GDF2, GDF3, GDF5, GDF6, GDF7, GDF9, INHA, INHBA, INHBB, INHBC, INHBE, MAML1, MAML2, MAML3, MSTN, NODAL, SMAD1, SMAD2, SMAD3, SMAD4, SMAD5, SMAD9, SMARCA4, TGFB1, TGFB2, TGFB3, TGFBR1, TGFBR2, WT1